# phosphorylase kinase gamma subunit
KEGG ortholog K00871
Symbol: PHKG
EC: 2.7.11.19

[Pathways]
* Calcium signaling pathway (map04020)
* Insulin signaling pathway (map04910)
* Glucagon signaling pathway (map04922)

[Diseases]
* Glycogen storage disease (H00069)
* Hepatic glycogen storage disease (H01760)
* Glycogen storage disease type IX (H01948)

[Functional classification]
* KEGG Orthology (KO) > Brite Hierarchies > Protein families: metabolism > Protein kinases
* Enzymes > 2. Transferases > 2.7  Transferring phosphorus-containing groups > 2.7.11  Protein-serine/threonine kinases > 2.7.11.19  phosphorylase kinase
* Protein kinases > Serine/threonine kinases: CAMK group > PHK family

[Genes in model organisms]
* Homo sapiens (human): PHKG1, PHKG2
* Mus musculus (house mouse): Phkg1, Phkg2
* Drosophila melanogaster (fruit fly): PhKgamma
* Caenorhabditis elegans (nematode): Y50D7A.3
* Rattus norvegicus (rat): Phkg2, Phkg1
* Danio rerio (zebrafish): phkg2, phkg1b, phkg1a

[References]
* Cawley KC et al. Characterization of the gene for rat phosphorylase kinase catalytic subunit. J Biol Chem 268:1194-200 (1993) PMID:8419323
